Regulon: PdhR regulon
Species: Vibrio splendidus LGP32
Database: RegPrecise 3
Biological process: Pyruvate metabolism
Effector: Pyruvate
Regulator family: GntR/Others
Regulator locus tag: VS_2543
Regulog: PdhR - Vibrionales
Regulator type: Transcription factor
Regulation mode: repressor
Size: 4 genes in 1 operons
Method: comparative genomics reconstruction; positions are relative to the first gene's start codon

Regulated operons:
Operon pdhR-aceE-aceF-lpdA
  Sites: AATGGTAAGACCAAA at -138 (score 5); ATTGGTAATACCAAT at -1 (score 6.1)
  pdhR (VS_2543): Transcriptional repressor for pyruvate dehydrogenase complex
  aceE (VS_2542): Pyruvate dehydrogenase E1 component (EC 1.2.4.1)
  aceF (VS_2541): Dihydrolipoamide acetyltransferase component of pyruvate dehydrogenase complex (EC 2.3.1.12)
  lpdA (VS_2540): Dihydrolipoamide dehydrogenase of pyruvate dehydrogenase complex (EC 1.8.1.4)
